Caption: Schematic representation of the important steps of the IAV life cycle. Recognition and attachment (Stage 1). Viral HA (orange) recognizes the terminal α2,6- or α2,3-linked NANA residues in glycan of the sialo-containing receptor on the plasma membrane and attaches to them. Entry (Stage 2). Virus entry to the host cell via endocytosis. Fusion of endosomal and viral membranes and release of viral genome (Stage 3). Once inside the acidic endosomal compartment and after the structural rearrangement of HA, the lipid bilayers of the virus and endosome fuse, and a pore is formed. Transfer to nuclei (Stage 4). Viral genome packed in vRNPs is released into the cytosol through the formed pore. Transcription, replication, and assembly (Stage 5). Later, they are transferred to the nuclei. Transcription and replication of the IAV genome occur at the genomic vRNA in the nuclei. Synthesis and maturation viral proteins (Stage 6 and 7). v-mRNAs are transported into the cytosol and translated on membrane-bound or free polyribosomes. Packaging of vRNPs (Stage 8). Viral proteins that are needed in virus assembly (M1, NP, NEP, and RNA-dependent RNA-polymerase subunits) return to the nucleus to be packaged as vRNPs. Later, they are exported to the cytosol and delivered to the plasma membrane. Budding and realizing virus particles (Stage 9 and 10). Envelope viral proteins (HA, NA, and M2) are synthesized on the rough ER and enter the cellular secretory pathway. Here, HA and NA co-translationally acquire the N-carbohydrate block, which completes their maturation in the Golgi. After that, they are transported via post-Golgi transport machinery to the PM and meet the vRNPs. Here, the budding and release of progeny viruses occur. Protein M1 assists in the formation of mature virions, using fragments of the lipid bilayer and some proteins of the host cell. The viral NA cleaves sialic acid from cell-surface glycoproteins and glycolipids, and virions are released.
Paper: The Crossroads between Host Copper Metabolism and Influenza Infection. Ludmila V. Puchkova, et al. Int J Mol Sci. 2021 Jun;22(11):5498. PMC8197124, F1
Pathway figure: Crossroads between Host Copper Metabolism and Influenza Infection
